# Phosphatidylinositol 3-kinase regulatory subunit alpha (gene PIK3R1, UniProt P27986, HMDBP03978, locus 5q13.1); also called PI3-kinase regulatory subunit alpha, PI3-kinase subunit p85-alpha, PI3K regulatory subunit alpha, Phosphatidylinositol 3-kinase 85 kDa regulatory subunit alpha, PtdIns-3-kinase regulatory subunit alpha, PtdIns-3-kinase regulatory subunit p85-alpha

Organism: Homo sapiens
Type: enzyme
General function: Involved in phosphoinositide 3-kinase regulator activity
Specific function: Binds to activated (phosphorylated) protein-Tyr kinases, through its SH2 domain, and acts as an adapter, mediating the association of the p110 catalytic unit to the plasma membrane. Necessary for the insulin-stimulated increase in glucose uptake and glycogen synthesis in insulin-sensitive tissues
Domains: SH2 (PF00017), SH3_2 (PF07653), RhoGAP (PF00620)

## Pathways
Bafetinib Inhibition of BCR-ABL (SMP31699); BCR-ABL Action in CML Pathogenesis (SMP31692); Bosutinib Inhibition of BCR-ABL (SMP31698); Dasatinib Inhibition of BCR-ABL (SMP31696); Fc Epsilon Receptor I Signaling in Mast Cells (SMP00358); Imatinib Inhibition of BCR-ABL (SMP31694); Joubert syndrome (SMP00582); Nilotinib Inhibition of BCR-ABL (SMP31697); Phosphatidylinositol Phosphate Metabolism (SMP00463); Ponatinib Inhibition of BCR-ABL (SMP31700)

## Associated metabolites
Isoproterenol (PMID 15110780, 15381832, 15527548, 15618457, 15985706)

## Gene Ontology
Component: intracellular; phosphoinositide 3-kinase complex; protein complex; macromolecular complex; cell part
Function: kinase regulator activity; phosphoinositide 3-kinase regulator activity; enzyme regulator activity; binding; protein binding
Process: biological regulation; regulation of biological process; regulation of cellular process; signal transduction

## References
PMID 15489334, PMID 19608861, PMID 19369195, PMID 18083107, PMID 15951569, PMID 19534553, PMID 9489702, PMID 17389395, PMID 7541045, PMID 11912194, PMID 8961927, PMID 11567151, PMID 8276809, PMID 7537849, PMID 1849461, PMID 8628286, PMID 9553137, PMID 9687533, PMID 10528161, PMID 10086340, PMID 11087752, PMID 11526404, PMID 12359715, PMID 12009866, PMID 12186904, PMID 8648629, PMID 8599763, PMID 8962058, PMID 7681364, PMID 8670861, PMID 9032108, PMID 10768093